EC 1.2.1.65: salicylaldehyde dehydrogenase (BRENDA) (part 1 of 2)
Reaction: Salicylaldehyde + NAD+ + H2O = salicylate + NADH + 2 H+
Class: Oxidoreductases > Acting on the aldehyde or oxo group of donors > With NAD+ or NADP+ as acceptor
Synonyms: NAD+-dependent salicylaldehyde dehydrogenase, NahF, NahV, SAL dehydrogenase, SALD, SALDan, sALDH, salicylaldehyde dehydrogenase
BRENDA pathways: 4-hydroxymandelate degradation; aerobic toluene degradation; non-pathway related; octane oxidation; propanol degradation
KEGG pathways: Aminobenzoate degradation; Biosynthesis of secondary metabolites; Chloroalkane and chloroalkene degradation; Glycolysis / Gluconeogenesis; Methane metabolism; Microbial metabolism in diverse environments; Naphthalene degradation; Polycyclic aromatic hydrocarbon degradation; Pyruvate metabolism
MetaCyc pathways: 3-chlorotoluene degradation II; 4-coumarate degradation (aerobic); 4-coumarate degradation (anaerobic); 4-hydroxybenzoate biosynthesis I (eukaryotes); 4-hydroxybenzoate biosynthesis IV (plants); 4-hydroxymandelate degradation; 4-nitrotoluene degradation I; 4-toluenecarboxylate degradation; D-phenylglycine degradation; benzoate biosynthesis II (CoA-independent, non-beta-oxidative); benzoate biosynthesis III (CoA-dependent, non-beta-oxidative); carbaryl degradation; ethanol degradation II; ethanol degradation III; ethanol degradation IV; formaldehyde oxidation IV (thiol-independent); hypotaurine degradation; isopropylamine degradation; mandelate degradation I; methanol oxidation to carbon dioxide; naphthalene degradation (aerobic); octane oxidation; salicin biosynthesis; salicortin biosynthesis; toluene degradation to benzoate

Protein:
- Pseudomonas sp., Pseudomonas sp. NGK1, Pseudomonas putida, Pseudomonas putida PpG1064, Pseudomonas putida PpG7, Stenotrophomonas sp. RMSK, Pseudomonas putida G7, Pseudomonas putida ND6 [Manohar 1995, Eaton 1992, Austen 1980, Barnsley 1976, Barnsley 1975, Nayak 2009, Coitinho 2012, Li 2011, Singh 2014]
- strain ATCC 17483; Pseudomonas sp. [Connors 1980, Barnsley 1976, Barnsley 1975]
- strain ATCC 17484; Pseudomonas putida [Barnsley 1976, Barnsley 1975, Shamsuzzaman 1974]
- A0A291LTT3; Rhodococcus ruber, Rhodococcus ruber OA1 [Wang 2017]
- ambt_17915 (F5Z5S7); Alteromonas naphthalenivorans [Jia 2017]
- I3QHK7; Pseudomonas sp. C6 [Singh 2013]
- Q6XUJ4, Q6XUN9; Pseudomonas putida, Pseudomonas putida ND6 [Zhao 2007]

Reaction and mechanism:
- salicylaldehyde + NAD+ + H2O = salicylate + NADH + 2 H+ (catalytic mechanism, overview); Alteromonas naphthalenivorans [Jia 2017]

Natural substrates and products:
- involved in the degradation of acenaphthylene; Stenotrophomonas sp. RMSK [Nayak 2009]
- salicylaldehyde + NAD+ + H2O -> salicylate + NADH; Pseudomonas putida, Pseudomonas putida PpG1064, Pseudomonas sp., Pseudomonas putida PpG7 [Eaton 1992, Connors 1980, Austen 1980, Barnsley 1976, Barnsley 1975, Shamsuzzaman 1974]
- salicylaldehyde + NAD+ + H2O -> salicylate + NADH (intermediate in the degradation pathway of naphthalene to catechol); Pseudomonas sp., Pseudomonas sp. NGK1 [Manohar 1995, Barnsley 1976, Barnsley 1975]
- salicylaldehyde + NAD+ + H2O -> salicylate + NADH + 2 H+; Pseudomonas sp., Pseudomonas sp. C6, Alteromonas naphthalenivorans [Singh 2014, Singh 2013, Jia 2017]

Substrates and products:
- nah operon in Pseudomonas putida, which is present on the 83 kb metabolic plasmid NAH7 includes nahF gene coding for salicylaldehyde dehydrogenase; Pseudomonas putida, Pseudomonas putida G7 [Coitinho 2012]
- nahV mRNA levels are 3fold lower than the nahF mRNA levels in the wild-type ND6 strain; Pseudomonas putida, Pseudomonas putida ND6 [Li 2011]
- the enzyme shows maximum activity on salicylaldehyde and very poor activity on aliphatic aldehydes. The preferences of substrate (derivatives of benzaldehyde) for enzyme SALDH are dependent on nature, position and group of substituents. Enzyme SALDH prefers: (1) hydroxyl derivative at ortho and meta position, (2) chloro and nitro derivative at meta and para position, and (3) methoxy at meta position. The carboxyl group substitution is poorly preferred. Enzyme SALDH also shows activity on di-aromatic aldehydes. Substrate specificity, overview; Pseudomonas sp. [Singh 2014]
- the enzyme's salicylaldehyde dehydrogenase specific activity is higher than its aldehyde dehydrogenase specific activity; Rhodococcus ruber, Rhodococcus ruber OA1 [Wang 2017]
- 1-naphthaldehyde + NAD+ + H2O -> 1-naphthoate + NADH + 2 H+ (low activity); Pseudomonas sp. [Singh 2014]
- 2-carboxybenzaldehyde + NAD+ + H2O -> 2-carboxybenzoate + NADH + 2 H+ (very low activity); Pseudomonas sp. [Singh 2014]
- 2-chlorobenzaldehyde + NAD+ + H2O -> 2-chlorobenzoate + NADH + 2 H+ (low activity); Pseudomonas sp. [Singh 2014]
- 2-methoxybenzaldehyde + NAD+ + H2O -> 2-methoxybenzoate + NADH + 2 H+ (low activity); Pseudomonas sp. [Singh 2014]
- 2-naphthaldehyde + NAD+ + H2O -> 2-naphthoate + NADH + 2 H+ (moderate activity); Pseudomonas sp. [Singh 2014]
- 2-nitrobenzaldehyde + NAD+ + H2O -> 2-nitrobenzoate + NADH + 2 H+ (low activity); Pseudomonas sp. [Singh 2014]
- 3-carboxybenzaldehyde + NAD+ + H2O -> 3-carboxybenzoate + NADH + 2 H+ (very low activity); Pseudomonas sp. [Singh 2014]
- 3-chlorobenzaldehyde + NAD+ + H2O -> 3-chlorobenzoate + NADH + 2 H+ (moderate activity); Pseudomonas sp. [Singh 2014]
- 3-hydroxybenzaldehyde + NAD+ + H2O -> 3-hydroxybenzoate + NADH + 2 H+ (low to moderate activity); Pseudomonas sp. [Singh 2014]
- 3-methoxybenzaldehyde + NAD+ + H2O -> 3-methoxybenzoate + NADH + 2 H+ (moderate activity); Pseudomonas sp. [Singh 2014]
- 3-nitrobenzaldehyde + NAD+ + H2O -> 3-nitrobenzoate + NADH + 2 H+ (low activity); Pseudomonas sp. [Singh 2014]
- 4-carboxybenzaldehyde + NAD+ + H2O -> 4-carboxybenzoate + NADH + 2 H+ (very low activity); Pseudomonas sp. [Singh 2014]
- 4-chlorobenzaldehyde + NAD+ + H2O -> 4-chlorobenzoate + NADH + 2 H+ (high activity); Pseudomonas sp. [Singh 2014]
- 4-hydroxybenzaldehyde + NAD+ + H2O -> 4-hydroxybenzoate + NADH + 2 H+ (low activity); Pseudomonas sp. [Singh 2014]
- 4-methoxybenzaldehyde + NAD+ + H2O -> 4-methoxybenzoate + NADH + 2 H+ (low activity); Pseudomonas sp. [Singh 2014]
- 4-nitrobenzaldehyde + NAD+ + H2O -> 4-nitrobenzoate + NADH + 2 H+ (moderate activity); Pseudomonas sp. [Singh 2014]
- 5-chlorosalicylaldehyde + NAD+ + H2O -> 5-chlorosalicylate + NADH + H+; Pseudomonas putida, Pseudomonas putida ND6 [Zhao 2007]
- acetaldehyde + NAD+ + H2O -> acetate + NADH + 2 H+; Rhodococcus ruber, Rhodococcus ruber OA1 [Wang 2017]
- acetaldehyde + NAD+ + H2O -> acetate + NADH + 2 H+ (very low activity); Pseudomonas sp. [Singh 2014]
- benzaldehyde + NAD+ + H2O -> benzoate + NADH + 2 H+ (highest substrate specificity for benzaldehyde); Rhodococcus ruber, Rhodococcus ruber OA1 [Wang 2017]
- benzaldehyde + NAD+ + H2O -> benzoate + NADH + 2 H+ (moderate to high activity); Pseudomonas sp. [Singh 2014]
- butyraldehyde + NAD+ + H2O -> butyrate + NADH + 2 H+ (low activity); Pseudomonas sp. [Singh 2014]
- caprylic aldehyde + NAD+ + H2O -> caprylic acid + NADH + H+; Pseudomonas putida, Pseudomonas putida ND6 [Zhao 2007]
- formaldehyde + NAD+ + H2O -> formate + NADH + 2 H+; Rhodococcus ruber, Rhodococcus ruber OA1 [Wang 2017]
- formaldehyde + NAD+ + H2O -> formate + NADH + 2 H+ (very low activity); Pseudomonas sp. [Singh 2014]
- formaldehyde + NAD+ + H2O -> formate + NADH + H+; Pseudomonas putida, Pseudomonas putida ND6 [Zhao 2007]
- glutaraldehyde + NAD+ + H2O -> glutarate + NADH + 2 H+ (very low activity); Pseudomonas sp. [Singh 2014]
- glutaraldehyde + NAD+ + H2O -> glutarate + NADH + H+; Pseudomonas putida, Pseudomonas putida ND6 [Zhao 2007]
- glyoxal + NAD+ + H2O -> glyoxylate + NADH + H+; Pseudomonas putida [Zhao 2007]
- isovaleraldehyde + NAD+ + H2O -> isovalerate + NADH + 2 H+ (very low activity); Pseudomonas sp. [Singh 2014]
- m-nitrobenzaldehyde + NAD+ + H2O -> m-nitrobenzoate + NADH + H+; Pseudomonas putida [Zhao 2007]
- o-methoxybenzaldehyde + NAD+ + H2O -> o-methoxybenzoate + NADH + H+; Pseudomonas putida, Pseudomonas putida ND6 [Zhao 2007]
- o-nitrobenzaldehyde + NAD+ + H2O -> o-nitrobenzoate + NADH + H+; Pseudomonas putida [Zhao 2007]
- propionaldehyde + NAD+ + H2O -> propionate + NADH + 2 H+ (very low activity); Pseudomonas sp. [Singh 2014]
- salicylaldehyde + NAD+ + H2O -> salicylate + NADH + 2 H+ (amino acids Asn149 and Glu250 may bind salicylaldehyde); Alteromonas naphthalenivorans [Jia 2017]
- salicylaldehyde + NAD+ + H2O -> salicylate + NADH + 2 H+ (best substrate); Pseudomonas sp. [Singh 2014]
- salicylaldehyde + NAD+ + H2O -> salicylate + NADH + 2 H+ (conversion of salicylaldehyde to salicylate in Pseudomonas putida ND6 is mediated by two isofunctional, inducible, plasmid-encoded enzymes, NahF and NahV); Pseudomonas putida, Pseudomonas putida ND6 [Li 2011]
- salicylaldehyde + NAD+ + H2O -> salicylate + NADH + 2 H+ (second highest substrate specificity for benzaldehyde); Rhodococcus ruber, Rhodococcus ruber OA1 [Wang 2017]
- salicylaldehyde + NAD+ + H2O -> salicylate + NADH + H+ (activity assay); Stenotrophomonas sp. RMSK [Nayak 2009]
- salicylaldehyde + NAD+ + H2O -> salicylate + NADH + H+ (best substrate); Pseudomonas putida [Zhao 2007]

Cofactors:
- enzyme SALDH shows poor activity with NADP+; Pseudomonas sp. [Singh 2014]
- NAD+; Pseudomonas sp., Pseudomonas putida, Stenotrophomonas sp. RMSK, Pseudomonas sp. C6, Rhodococcus ruber [Manohar 1995, Eaton 1992, Connors 1980, Austen 1980, Barnsley 1976, Barnsley 1975, Shamsuzzaman 1974, Zhao 2007, Nayak 2009, Singh 2013, Wang 2017]
- NAD+ (amino acid residues Trp148, Phe226, Gly228, and Phe381 may bind NAD+, predicted binding mode based on modelling and molecular dynamic simulation. The adenine dinucleotide part of NAD+ is stabilized by Gly208, Glu209, Val212, Phe226, Gly228, Val232, Ile236, Glu379, and Phe381. The dinucleotide also forms a hydrogen bond with Lys172, Glu175, and Asn213. The nicotinamide of NAD+ interacts with Trp148 and Asn149 via hydrogen bond formation. Pro147, Leu251, and Gly252 contribute the binding by hydrophobic interactions. A conformational change occurred in the NAD+ binding site, which may facilitate NADH release); Alteromonas naphthalenivorans [Jia 2017]
- NAD+ (dependent on); Pseudomonas sp. [Singh 2014]

Metals and ions:
- Zn2+ has no effect on NahF activity; Pseudomonas putida [Zhao 2007]
- external addition of Ca2+, Mg2+, Fe2+ and Fe3+ at 10 mM, either as sulfate or chloride salts, fail to show an increase in the enzyme activity; Pseudomonas sp. [Singh 2014]
- Ca2+ (the enzyme contains 1.8 mol/mol of enzyme); Pseudomonas sp. [Singh 2014]
- Cu2+ (enhances NahV activity by 63% activity); Pseudomonas putida [Zhao 2007]
- Fe2+ (enhances NahF activity by 40% activity); Pseudomonas putida [Zhao 2007]
- Fe2+ (enhances NahV activity by 152%); Pseudomonas putida [Zhao 2007]
- Fe2+ (the enzyme contains 0.4 mol/mol of enzyme); Pseudomonas sp. [Singh 2014]
- K+ (44% activating at 200 mM); Pseudomonas sp. [Singh 2014]
- Mg2+ (the enzyme contains 0.3 mol/mol of enzyme); Pseudomonas sp. [Singh 2014]
- Zn2+ (enhances NahV activity by 14% activity); Pseudomonas putida [Zhao 2007]
- Zn2+ (the enzyme contains 0.2 mol/mol of enzyme); Pseudomonas sp. [Singh 2014]

Inhibitors (-):
- 1,10-phenanthroline (40% inhibition at 1 mM); Pseudomonas sp. [Singh 2014]
- 2,2'-dipyridyl (50% inhibition at 1 mM); Pseudomonas sp. [Singh 2014]
- 2-naphthaldehyde (substrate inhibition); Pseudomonas sp. [Singh 2014]
- 3-Chlorobenzaldehyde (substrate inhibition); Pseudomonas sp. [Singh 2014]
- 3-Hydroxybenzaldehyde (substrate inhibition); Pseudomonas sp. [Singh 2014]
- 4-Chlorobenzaldehyde (substrate inhibition); Pseudomonas sp. [Singh 2014]
- 4-nitrobenzaldehyde (substrate inhibition); Pseudomonas sp. [Singh 2014]
- Al3+ (inhibits NahF activity by 42%; inhibits NahV activity by 15%); Pseudomonas putida [Zhao 2007]
- Ba2+ (inhibits NahF activity by 62%; inhibits NahV activity by 52%); Pseudomonas putida [Zhao 2007]
- benzaldehyde (substrate inhibition); Pseudomonas sp. [Singh 2014]
- Ca2+ (inhibits NahF activity by 63%; inhibits NahV activity by 35%); Pseudomonas putida [Zhao 2007]
- Cs+ (inhibits NahF activity by 44%; inhibits NahV activity by 69%); Pseudomonas putida [Zhao 2007]
- Cu2+ (inhibits NahF activity by 70%); Pseudomonas putida [Zhao 2007]
- EDTA (50% inhibition at 50 mM); Pseudomonas sp. [Singh 2014]
- EGTA (60% inhibition at 50 mM); Pseudomonas sp. [Singh 2014]
- Li+ (inhibits NahF activity by 50%; inhibits NahV activity by 57%); Pseudomonas putida [Zhao 2007]
- Mg2+ (inhibits NahF activity by 34%; inhibits NahV activity by 36%); Pseudomonas putida [Zhao 2007]
- Na+ (inhibitory at higher concentration); Pseudomonas sp. [Singh 2014]
- NADP+ (7% inhibition at 5 mM with 5 mM NAD+); Pseudomonas putida [Shamsuzzaman 1974]
- Ni2+ (inhibits NahF activity by 60%; inhibits NahV activity by 70%); Pseudomonas putida [Zhao 2007]
- Salicylaldehyde (substrate inhibition); Alteromonas naphthalenivorans [Jia 2017]
- Salicylaldehyde (substrate inhibition, 86% and 70% decrease in activity at 0.05 mM and 0.1 mM, respectively); Pseudomonas sp. [Singh 2014]

Ki:
- 0.0075 mM for 3-Chlorobenzaldehyde (pH 8.0, temperature not specified in the publication); Pseudomonas sp. [Singh 2014]
- 0.0773 mM for 4-Chlorobenzaldehyde (pH 8.0, temperature not specified in the publication); Pseudomonas sp. [Singh 2014]
- 0.126 mM for 4-nitrobenzaldehyde (pH 8.0, temperature not specified in the publication); Pseudomonas sp. [Singh 2014]
- 0.136 mM for 2-naphthaldehyde (pH 8.0, temperature not specified in the publication); Pseudomonas sp. [Singh 2014]
- 0.185 mM for Salicylaldehyde (pH 8.0, temperature not specified in the publication); Pseudomonas sp. [Singh 2014]
- 0.306 mM for benzaldehyde (pH 8.0, temperature not specified in the publication); Pseudomonas sp. [Singh 2014]
- 0.3787 mM for Salicylaldehyde (pH 7.5, 35°C, recombinant His-tagged enzyme); Alteromonas naphthalenivorans [Jia 2017]
- 0.4283 mM for Salicylaldehyde (pH 7.5, 35°C, recombinant His-tagged mutant V153A); Alteromonas naphthalenivorans [Jia 2017]
- 0.4467 mM for Salicylaldehyde (pH 7.5, 35°C, recombinant His-tagged mutant N149A); Alteromonas naphthalenivorans [Jia 2017]
- 0.4616 mM for Salicylaldehyde (pH 7.5, 35°C, recombinant His-tagged mutant E175A); Alteromonas naphthalenivorans [Jia 2017]
- 1.364 mM for 3-Hydroxybenzaldehyde (pH 8.0, temperature not specified in the publication); Pseudomonas sp. [Singh 2014]

KM:
- Michaelis-Menten kinetics for NAD+; Pseudomonas sp. [Singh 2014]
- bisubstrate Michaelis-Menten kinetics; Alteromonas naphthalenivorans [Jia 2017]
- 0.00016 mM for NAD+; Pseudomonas putida [Zhao 2007]
- 0.001 mM for benzaldehyde (pH 8.0, temperature not specified in the publication); Pseudomonas sp. [Singh 2014]
- 0.00109 mM for NAD+; Pseudomonas putida [Zhao 2007]
- 0.0021 mM for 3-Hydroxybenzaldehyde (pH 8.0, temperature not specified in the publication); Pseudomonas sp. [Singh 2014]
- 0.0035 mM for 2-naphthaldehyde (pH 8.0, temperature not specified in the publication); Pseudomonas sp. [Singh 2014]
- 0.0038 mM for Salicylaldehyde (pH 7.5, 35°C, recombinant His-tagged enzyme); Alteromonas naphthalenivorans [Jia 2017]
- 0.0039 mM for 3-Chlorobenzaldehyde (pH 8.0, temperature not specified in the publication); Pseudomonas sp. [Singh 2014]
- 0.0045 mM for Salicylaldehyde (pH 8.0, temperature not specified in the publication); Pseudomonas sp. [Singh 2014]
- 0.0046 mM for Salicylaldehyde (pH 7.5, 35°C, recombinant His-tagged mutant V153A); Alteromonas naphthalenivorans [Jia 2017]
- 0.0064 mM for 4-Chlorobenzaldehyde (pH 8.0, temperature not specified in the publication); Pseudomonas sp. [Singh 2014]
- 0.0095 mM for Salicylaldehyde (pH 7.5, 35°C, recombinant His-tagged mutant V153A); Alteromonas naphthalenivorans [Jia 2017]
- 0.011 mM for 4-nitrobenzaldehyde (pH 8.0, temperature not specified in the publication); Pseudomonas sp. [Singh 2014]
- 0.0151 mM for Salicylaldehyde (pH 7.5, 35°C, recombinant His-tagged mutant E175A); Alteromonas naphthalenivorans [Jia 2017]
- 0.034 mM for Salicylaldehyde; Pseudomonas putida [Zhao 2007]
- 0.0395 mM for NAD+ (pH 7.5, 35°C, recombinant His-tagged enzyme); Alteromonas naphthalenivorans [Jia 2017]
- 0.0449 mM for NAD+ (pH 7.5, 35°C, recombinant His-tagged mutant N149A); Alteromonas naphthalenivorans [Jia 2017]
- 0.052 mM for NAD+ (pH 8.0, temperature not specified in the publication); Pseudomonas sp. [Singh 2014]
- 0.0523 mM for NAD+ (pH 7.5, 35°C, recombinant His-tagged mutant N149A); Alteromonas naphthalenivorans [Jia 2017]
- 0.1056 mM for NAD+ (pH 7.5, 35°C, recombinant His-tagged mutant E175A); Alteromonas naphthalenivorans [Jia 2017]
- 0.146 mM for Salicylaldehyde; Pseudomonas putida [Zhao 2007]
- 0.15 mM for NAD+; Pseudomonas putida [Shamsuzzaman 1974]

kcat:
- 100.4 s-1 for Salicylaldehyde (pH 7.5, 35°C, recombinant His-tagged mutant N149A); Alteromonas naphthalenivorans [Jia 2017]
- 123.6 s-1 for Salicylaldehyde (pH 7.5, 35°C, recombinant His-tagged enzyme); Alteromonas naphthalenivorans [Jia 2017]
- 153.5 s-1 for Salicylaldehyde (pH 7.5, 35°C, recombinant His-tagged mutant V153A); Alteromonas naphthalenivorans [Jia 2017]
- 157.6 s-1 for NAD+ (pH 7.5, 35°C, recombinant His-tagged mutant E175A); Alteromonas naphthalenivorans [Jia 2017]
- 18 s-1 for 3-Hydroxybenzaldehyde (pH 8.0, temperature not specified in the publication); Pseudomonas sp. [Singh 2014]
- 208.8 s-1 for NAD+ (pH 7.5, 35°C, recombinant His-tagged mutant N149A); Alteromonas naphthalenivorans [Jia 2017]
- 234.3 s-1 for NAD+ (pH 7.5, 35°C, recombinant His-tagged enzyme); Alteromonas naphthalenivorans [Jia 2017]
- 254.5 s-1 for NAD+ (pH 7.5, 35°C, recombinant His-tagged mutant N149A); Alteromonas naphthalenivorans [Jia 2017]
- 26.4 s-1 for benzaldehyde (pH 8.0, temperature not specified in the publication); Pseudomonas sp. [Singh 2014]
- 59 s-1 for 4-nitrobenzaldehyde (pH 8.0, temperature not specified in the publication); Pseudomonas sp. [Singh 2014]
- 65 s-1 for 3-Chlorobenzaldehyde (pH 8.0, temperature not specified in the publication); Pseudomonas sp. [Singh 2014]
- 82.2 s-1 for Salicylaldehyde (pH 7.5, 35°C, recombinant His-tagged mutant E175A); Alteromonas naphthalenivorans [Jia 2017]
- 93.6 s-1 for Salicylaldehyde (pH 8.0, temperature not specified in the publication); Pseudomonas sp. [Singh 2014]
- 96 s-1 for 2-naphthaldehyde (pH 8.0, temperature not specified in the publication); Pseudomonas sp. [Singh 2014]
- 98 s-1 for 4-Chlorobenzaldehyde (pH 8.0, temperature not specified in the publication); Pseudomonas sp. [Singh 2014]

kcat/KM:
- 10568 mM-1 s-1 for Salicylaldehyde (pH 7.5, 35°C, recombinant His-tagged mutant N149A); Alteromonas naphthalenivorans [Jia 2017]
- 12400 mM-1 s-1 for 4-Chlorobenzaldehyde (pH 8.0, temperature not specified in the publication); Pseudomonas sp. [Singh 2014]
- 1492 mM-1 s-1 for NAD+ (pH 7.5, 35°C, recombinant His-tagged mutant E175A); Alteromonas naphthalenivorans [Jia 2017]
- 21500 mM-1 s-1 for 3-Chlorobenzaldehyde (pH 8.0, temperature not specified in the publication); Pseudomonas sp. [Singh 2014]
- 23000 mM-1 s-1 for Salicylaldehyde (pH 8.0, temperature not specified in the publication); Pseudomonas sp. [Singh 2014]
- 26000 mM-1 s-1 for benzaldehyde (pH 8.0, temperature not specified in the publication); Pseudomonas sp. [Singh 2014]
- 29000 mM-1 s-1 for 2-naphthaldehyde (pH 8.0, temperature not specified in the publication); Pseudomonas sp. [Singh 2014]
- 32526 mM-1 s-1 for Salicylaldehyde (pH 7.5, 35°C, recombinant His-tagged enzyme); Alteromonas naphthalenivorans [Jia 2017]
- 33370 mM-1 s-1 for Salicylaldehyde (pH 7.5, 35°C, recombinant His-tagged mutant V153A); Alteromonas naphthalenivorans [Jia 2017]
- 3992 mM-1 s-1 for NAD+ (pH 7.5, 35°C, recombinant His-tagged mutant N149A); Alteromonas naphthalenivorans [Jia 2017]
- 5444 mM-1 s-1 for Salicylaldehyde (pH 7.5, 35°C, recombinant His-tagged mutant E175A); Alteromonas naphthalenivorans [Jia 2017]
- 5668 mM-1 s-1 for NAD+ (pH 7.5, 35°C, recombinant His-tagged mutant N149A); Alteromonas naphthalenivorans [Jia 2017]
- 5932 mM-1 s-1 for NAD+ (pH 7.5, 35°C, recombinant His-tagged enzyme); Alteromonas naphthalenivorans [Jia 2017]
- 6000 mM-1 s-1 for 4-nitrobenzaldehyde (pH 8.0, temperature not specified in the publication); Pseudomonas sp. [Singh 2014]
- 8800 mM-1 s-1 for 3-Hydroxybenzaldehyde (pH 8.0, temperature not specified in the publication); Pseudomonas sp. [Singh 2014]

Specific activity:
- 0.2 µmol/min/mg (in cell free extract of Stenotrophomonas sp. RMSK grown on 1-naphthoic acid); Stenotrophomonas sp. RMSK [Nayak 2009]
- 0.23 µmol/min/mg (in cell free extract of Stenotrophomonas sp. RMSK grown on acenaphthylene); Stenotrophomonas sp. RMSK [Nayak 2009]
- 0.89 µmol/min/mg (wild type naphthalene-succinate grown cells); Pseudomonas sp. [Connors 1980]
- 1.33 µmol/min/mg (salicylate-induced enzyme synthesis); Pseudomonas putida [Barnsley 1975]
- 1.36 µmol/min/mg (salicylate-induced enzyme synthesis); Pseudomonas sp. [Barnsley 1975]
- 1.4 µmol/min/mg; Pseudomonas sp. [Manohar 1995]
- 1.4 µmol/min/mg (naphthalene-induced enzyme synthesis); Pseudomonas putida [Shamsuzzaman 1974]
- 1.8 µmol/min/mg (strain PpG7, salicylate-induced enzyme synthesis); Pseudomonas putida [Barnsley 1975]
- 10.42 µmol/min/mg (with benzaldehyde as substrate, at pH 7.4 and 25°C); Rhodococcus ruber [Wang 2017]
- 118 µmol/min/mg (mutant strain MC4, 2-aminobenzoate induced cells); Pseudomonas sp. [Connors 1980]
- 15 µmol/min/mg (nahF mutant with naphthalene as the sole carbon and energy source, pH 7.4 and 25°C); Pseudomonas putida [Li 2011]
- 36.3 µmol/min/mg (purified native enzyme, pH 8.0, temperature not specified in the publication); Pseudomonas sp. [Singh 2014]
- 4.82 µmol/min/mg (with formaldehyde as substrate, at pH 7.4 and 25°C); Rhodococcus ruber [Wang 2017]
- 6.97 µmol/min/mg (with acetaldehyde as substrate, at pH 7.4 and 25°C); Rhodococcus ruber [Wang 2017]
- 67.81 µmol/min/mg (nahV mutant with naphthalene as the sole carbon and energy source, pH 7.4 and 25°C); Pseudomonas putida [Li 2011]
- 85.4 µmol/min/mg (wild-type ND6 with naphthalene as the sole carbon and energy source, pH 7.4 and 25°C); Pseudomonas putida [Li 2011]
- 9.98 µmol/min/mg (with salicylaldehyde as substrate, at pH 7.4 and 25°C); Rhodococcus ruber [Wang 2017]

Function:
- substrate binding induces a conformational change; Alteromonas naphthalenivorans [Jia 2017]
- evolution (network and phylogenetic analyses indicated that salicylaldehyde dehydrogenases (SALDs) and the homologues are present in bacteria and fungi, phylogenetic tree, distribution, and evolution of SALD, overview. Key residues in SALDs are analyzed by evolutionary methods and a molecular simulation analysis. The catalytic residue is most highly conserved, followed by the residues binding NAD+ and then the residues binding salicylaldehyde, molecular simulation analysis); Alteromonas naphthalenivorans [Jia 2017]
- malfunction (site-directed mutagenesis of selected residues binding NAD+ and/or SAL affects the enzyme's catalytic efficiency, but does not eliminate catalysis. Cys284 is positioned close to both NAD+ and SAL, implicating it as a potentially important residue); Alteromonas naphthalenivorans [Jia 2017]
- metabolism (NahF catalyzes the last reaction in the conversion of naphthalene to salicylate); Pseudomonas putida [Coitinho 2012]
- metabolism (mineralization of naphthalene, detoxification of salicylaldehyde); Pseudomonas putida [Li 2011]
- metabolism (pathway for the degradation of carbaryl via gentisate, overview. Various enzymes are involved in the metabolic pathway, including salicylaldehyde dehydroganse); Pseudomonas sp. C6 [Singh 2013]
- metabolism (the salicylaldehyde dehydrogenases is involved in the naphthalene degradation pathway); Alteromonas naphthalenivorans [Jia 2017]
- physiological function (salicylaldehyde dehydrogenase is responsible for the oxidation of salicylaldehyde to salicylate using NAD+ as a cofactor in the naphthalene degradation pathway); Alteromonas naphthalenivorans [Jia 2017]
- physiological function (the enzyme catalyzes the oxidation of salicylaldehyde to salicylate in the carbaryl-degrading Pseudomonas sp. strain C6); Pseudomonas sp. [Singh 2014]

Expression:
- up-regulated (SALD from Alteromonas naphthalenivorans (SALDan) is specifically upregulated in response to naphthalene); Alteromonas naphthalenivorans [Jia 2017]
- up-regulated (a 10fold increase in nahV expression observed in the ND6-NahF mutant when cultured in the presence of naphthalene and a 30fold increase when cultured in the presence of salicylate); Pseudomonas putida [Li 2011]
- up-regulated (nahF expression levels in the ND6-NahV mutant elevated by 20fold compared to the levels observed in the wild-type strain cultured in the presence of naphthalene and a 5fold increase when cultured in the presence of salicylate); Pseudomonas putida [Li 2011]

Source tissue:
- cell culture; Pseudomonas putida [Eaton 1992]
- cell culture (Pseudomonas sp. strains C4, C5 and C6 utilize carbaryl as the sole source of carbon and energy via 1-naphthol, 1,2-dihydroxynaphthalene, benzalpyruvate, salicylaldehyde, salicylate, gentisate and maleylpyruvate, effects on enzyme activities of the carbaryl degradation pathway, overview. Cells grown on salicylate show poor activity for SALDH. Strains C4, C5 and C6 show low overall salicylaldehyde dehydrogenase activity); Pseudomonas sp. C6 [Singh 2013]
- cell culture (inducible enzyme synthesis by growth in naphthalene-containing growth media); Pseudomonas sp. [Manohar 1995]
- cell culture (inducible enzyme synthesis only by growth in succinate- and naphthalene-containing media, first inducer for enzyme synthesis of the naphthalene catabolism is salicylaldehyde); Pseudomonas sp. [Connors 1980]
- cell culture (induction of enzyme synthesis for naphthalene degradation by salicylate); Pseudomonas putida, Pseudomonas sp. [Austen 1980, Barnsley 1976, Barnsley 1975]
- cell culture (induction of enzyme synthesis of the naphthalene degradation pathway by salicylate or 2-hydroxybenzylalcohol); Pseudomonas putida [Shamsuzzaman 1974]

Variants:
- site-directed mutagenesis of selected residues binding NAD+ and/or SAL affects the enzyme's catalytic efficiency, but does not eliminate catalysis; Alteromonas naphthalenivorans [Jia 2017]
- E175A (site-directed mutagenesis, the apparent Km value of the mutant enzyme to NAD+ is increased by about 2times and the kcat/Km toward the cofactor decreased by 4times. The Km value of the mutant toward salicylaldehyde also increases and the catalytic efficiency decreases by 6times compared to the wild-type enzyme); Alteromonas naphthalenivorans [Jia 2017]
- N149A (site-directed mutagenesis, the catalyic efficiency of the mutant is decreased compared to the wild-type enzyme); Alteromonas naphthalenivorans [Jia 2017]
- V153A (site-directed mutagenesis, the mutation has no significant effect on the kinetic parameters for either NAD+ or salicylaldehyde compared to the wild-type enzyme); Alteromonas naphthalenivorans [Jia 2017]

Subunits:
- substrate binding induces a conformational change. SALDan three-dimensional homology modeling using the crystal structures of SALDpp, PDB ID 4JZ6, and other aldehyde dehydrogenases, PDB IDs 4FR8, 4O6R, 4NMK, 2O2P, and 3PQA, as model structures; Alteromonas naphthalenivorans [Jia 2017]
- x * 30000, SDS-PAGE; Rhodococcus ruber [Wang 2017]
- x * 30480, calculated from amino acid sequence; Rhodococcus ruber [Wang 2017]
- dimer (suggested by the elution profile in the SEC chromatogram); Pseudomonas putida [Coitinho 2012]
- homotrimer (3 * 50000, SDS-PAGE); Pseudomonas sp. [Singh 2014]
- homotrimer (3 * 53000, recombinant His-tagged enzyme, SDS-PAGE); Alteromonas naphthalenivorans [Jia 2017]
- monomer (1 * 50000, SDS-PAGE); Pseudomonas putida [Zhao 2007]

Molecular weight:
- 125000 Da; Pseudomonas putida [Coitinho 2012]
- 150000 Da (gel filtration); Pseudomonas sp. [Singh 2014]
- 160000 Da (recombinant His-tagged enzyme, gel filtration); Alteromonas naphthalenivorans [Jia 2017]
- 50000 Da (1 * 50000, SDS-PAGE); Pseudomonas putida [Zhao 2007]

pH optimum:
- 7.5; Alteromonas naphthalenivorans [Jia 2017]
- 8; Pseudomonas sp. [Singh 2014]
- 8 (assay at); Pseudomonas sp. C6 [Singh 2013]
- 8.5; Pseudomonas putida [Shamsuzzaman 1974]
- 8.5 (activity assay); Stenotrophomonas sp. RMSK [Nayak 2009]

pH range:
- 6-9 (high activity within this range); Alteromonas naphthalenivorans [Jia 2017]

Temperature range:
- 25-35 °C (high activity within this range); Alteromonas naphthalenivorans [Jia 2017]

pI:
- 5.08; Pseudomonas putida [Zhao 2007]
- 5.63; Pseudomonas putida [Zhao 2007]

Thermal stability:
- 50 °C (72.8% activity is retained for NahF after a 30 min exposure); Pseudomonas putida [Zhao 2007]
- 50 °C (NahV looses 88.8% activity after a 30 min exposure); Pseudomonas putida [Zhao 2007]

Crystal structure:
- crystals of recombinant 6xHis-NahF obtained at 291 K and diffracted to 2.42 A resolution; Pseudomonas putida [Coitinho 2012]

Cloning:
- expressed in Escherichia coli BL21(DE3) cells; Rhodococcus ruber [Wang 2017]
- expression in Escherichia coli and Pseudomonas aeruginosa; Pseudomonas putida [Eaton 1992]
- mutant strains, lacking induction of enzyme synthesis by naphthalene growth media; Pseudomonas sp. [Connors 1980]
- nahF gene subcloned into the pET28a(TEV) vector and the recombinant protein with 6xHis tag at the N-terminaus overexpressed in Escherichia coli BL21 Arctic Express (DE3) cells; Pseudomonas putida [Coitinho 2012]
- nahF inserted into pET21b(+) and expressed in Escherichia coli BL21 (DE3); Pseudomonas putida [Zhao 2007]
- nahV inserted into pET21b(+) and expressed in Escherichia coli BL21 (DE3); Pseudomonas putida [Zhao 2007]
- SALDH, DNA and amino acid sequence determination and analysis, the gene for SALDH is probably located on the chromosome in strains C4, C5 and C6, sequence comparisons and phylogenetic analysis; Pseudomonas sp. C6 [Singh 2013]
- sequence comparisons and phylogenetic tree, recombinant expression of His-tagged wild-type and mutant enzymes in Escherichia coli; Alteromonas naphthalenivorans [Jia 2017]

References:
[Manohar 1995] Manohar, S.; Karegoudar, T.B. Degradation of naphthalene by a Pseudomonas strain NGK1 (1995), Indian J. Exp. Biol., 33, 353-356.
[Eaton 1992] Eaton, R.W.; Chapman, P.J. Bacterial metabolism of naphthalene: Construction and use of recombinant bacteria to study ring cleavage of 1,2-dihydroxynaphthalene and subsequent reactions (1992), J. Bacteriol., 174, 7542-7554.
[Connors 1980] Connors, M.A.; Barnsley, E.A. Metabolism of naphthalene by pseudomonads: Salicylaldehyde as the first possible inducer in the metabolic pathway (1980), J. Bacteriol., 141, 1052-1054.
[Austen 1980] Austen, R.A.; Dunn, N.W. Regulation of the plasmid-specified naphthalene catabolic pathway of Pseudomonas putida (1980), J. Gen. Microbiol., 117, 521-528.
[Barnsley 1976] Barnsley, E.A. Role and regulation of the ortho and meta pathways of catechol metabolism in pseudomonads metabolising naphthalene and salicylate (1976), J. Bacteriol., 125, 404-408.
[Barnsley 1975] Barnsley, E.A. The induction of the enzymes of naphthalene metabolism in pseudomonads by salicylate and 2-aminobenzoate (1975), J. Gen. Microbiol., 88, 193-196.
[Shamsuzzaman 1974] Shamsuzzaman, K.M.; Barnsley, E.A. The regulation of naphthalene metabolism in pseudomonads (1974), Biochem. Biophys. Res. Commun., 60, 582-589.
[Zhao 2007] Zhao, H.; Li, Y.; Chen, W.; Cai, B. A novel salicylaldehyde dehydrogenase-NahV involved in catabolism of naphthalene from Pseudomonas putida ND6 (2007), Chin. Sci. Bull., 52, 1942-1948.
[Nayak 2009] Nayak, A.S.; Veeranagouda, Y.; Lee, K.; Karegoudar, T.B. Metabolism of acenaphthylene via 1,2-dihydroxynaphthalene and catechol by Stenotrophomonas sp. RMSK (2009), Biodegradation, 20, 837-843.
[Coitinho 2012] Coitinho, J.B.; Costa, D.M.; Guimaraes, S.L.; de Goes, A.M.; Nagem, R.A. Expression, purification and preliminary crystallographic studies of NahF, a salicylaldehyde dehydrogenase from Pseudomonas putida G7 involved in naphthalene degradation (2012), Acta Crystallogr. Sect. F, 68, 93-97.
[Li 2011] Li, S.; Li, X.; Zhao, H.; Cai, B. Physiological role of the novel salicylaldehyde dehydrogenase NahV in mineralization of naphthalene by Pseudomonas putida ND6 (2011), Microbiol. Res., 166, 643-653.
[Singh 2014] Singh, R.; Trivedi, V.D.; Phale, P.S.; Appl. Biochem. Biotechnol. 172, 806-819 (2014) Purification and characterization of NAD+-dependent salicylaldehyde dehydrogenase from carbaryl-degrading Pseudomonas sp. strain C6
[Singh 2013] Singh, R.; Trivedi, V.D.; Phale, P.S. Metabolic regulation and chromosomal localization of carbaryl degradation pathway in Pseudomonas sp. strains C4, C5 and C6 (2013), Arch. Microbiol., 195, 521-535 .
[Jia 2017] Jia, B.; Jia, X.; Hyun Kim, K.; Ji Pu, Z.; Kang, M.S.; Ok Jeon, C. Evolutionary, computational, and biochemical studies of the salicylaldehyde dehydrogenases in the naphthalene degradation pathway (2017), Sci. Rep., 7, 43489 .
[Wang 2017] Wang, Z.; Sun, Y.; Li, X.; Hu, H.; Zhang, C. A novel acetaldehyde dehydrogenase with salicylaldehyde dehydrogenase activity from Rhodococcus ruber strain OA1 (2017), Curr. Microbiol., 74, 1404-1410 .